Automatic matches of the figure's words to Homo sapiens gene names (unchecked): GNAS, ANXA1, HSP90AB1, RHOA, PTGS2, ITGB1, ACSL3, RAN, RTN4, VDAC1, TCP1, TOMM70, ACTB, HSP90AA1, SPTBN2, PPP1CA, BRDT, VIM, STUB1, CS, PXN, GDI1, CHMP2B, MYC, ALOX5, PTGER2, PTGER4, PHB2, PRMT1, TSPO
Automatic matches of the figure's words to Mus musculus gene names (unchecked): Gnas, Anxa1, Hsp90ab1, Rhoa, Ptgs2, Itgb1, Acsl3, Ran, Rtn4, Vdac1, Tcp1, Actb, Hsp90aa1, Sptbn2, Ppp1ca, Brdt, Vim, Stub1, Cs, Pxn, Gdi1, Chmp2b, Myc, Alox5, Ptger2, Ptger4, Phb2, Prmt1, Tspo

Caption: IPA’s individual pathway analysis of different proteins from the different experimental groups, linking them to a suggested promotion or inhibition of a cellular event under the umbrella of inhibition of cell death or change in cytoskeletal activity. (a) Inhibition of Apoptosis comparing BK 6 h treated podocytes versus controls (ANXA1: Annexin A1, HSP90AB1: Hsp90 alpha family class B member 1, RTN4: Reticulon 4, PTGS-2: Prostaglandin H-Synthase 2). (b) Inhibition of Necrosis comparing BK-6h treated podocytes versus controls (ITGB1: Integrin subunit Beta 1, TCP-1: T-complex 1). (c) Activation of Microtubule Dynamics activity comparing BK- 3h treated podocytes vs BK-6h treated podocytes (ACTB: Actin Beta, GNAS: GNAS complex locus, HSP90AA1: Hsp90 alpha family class A member 1, RAN: RAN, member RAS family oncogene). (d) Suggestion of Microtubule Dynamics activity comparing BK-3h treated podocytes vs control (EZR: Ezrin, RHOA: Ras homolog family member A). (e) Inhibition of Transport of Molecules comparing BK-3h vs. Bk-6h treated podocytes (ACSL3: acyl-CoA synthetase long-chain family member 3, TOMM70: Translocase of outer mitochondrial membrane 70, VDAC1: voltage dependent anion channel 1. (f) The network titled “Cell Death and Survival, Cancer, GI Disease” of the BK -3h vs. BK-6h groups in the network analysis function of IPA showing PTGS-2/COX-2 with other proteins, expressed (colored) or suggested (uncolored). PTGS-2/COX-2 is directly in contact with the proteins ALOX5 (arachidonate-5-lipoxygenase), IL1R1 (interleukin 1 receptor type 1), PTGER2 (prostaglandin E receptor 2), PTGER4 (prostaglandin E receptor4), NFκB (complex) (nuclear factor kappa-light chain-enhancer of activated B cells), TNF (tumor necrosis factor).
Paper: Modulation of proteomic and inflammatory signals by Bradykinin in podocytes. Richard Saoud, et al. J Adv Res. 2020 Jul;24:409-422. PMC7270529, F3
Pathway figure: IPA’s individual pathway analysis of different proteins from the different experimental groups, linking them to a suggested promotion or inhibition of a cellular event under the umbrella of inhibition of cell death or change in cytoskeletal activity
